Integrated regulatory graph was constructed as a prediction for the regulatory pathway of IMP metabolism
Mining the key regulatory genes of chicken inosine 5′-monophosphate metabolism based on time series microarray data. Teng Ma, et al. J Anim Sci Biotechnol. 2015;6(1):21. PMC4464707, Fig. 4

Candidate Homo sapiens genes, from OCR of the figure and alias matching: PPAT, ATIC, CEBPE, BPI, CD2, PTEN, SRF, HSPA4, GABPA, HSPA2, CDX2, TRA, THBS1, MNDA, GJA1, GDE1, ETV6
